Caption: Synthetic pathway for the synthesis of coumarin-thiadiazole hybrids (2–5) and their corresponding Cu(II) and Zn(II) complexes 6–13: (A) H2SO4, 25 °C; (B) POCl3, thiosemicarbazide, 75 °C; (C) Cu(CH3COO)2xH2O, EtOH/H2O, reflux; (D) Zn(CH3COO)2xH2O, EtOH/H2O, reflux. For clarity, the aqua ligands in the complexes were omitted from the above figure.
Paper: Novel Coumarin-Thiadiazole Hybrids and Their Cu(II) and Zn(II) Complexes as Potential Antimicrobial Agents and Acetylcholinesterase Inhibitors. Dariusz Karcz, et al. Int J Mol Sci. 2021 Sep;22(18):9709. PMC8471537, F1
Pathway figure: Novel Coumarin-Thiadiazole Hybrids and Their Cu(II) and Zn(II) Complexes as Potential Antimicrobial Agents and Acetylcholinesterase Inhibitors
